Pathway: L-histidine biosynthesis
Organism: Rhodospirillum centenum (strain ATCC 51521 / SW)

Class: Amino-acid biosynthesis

Sub-pathway: L-histidine from 5-phospho-alpha-D-ribose 1-diphosphate
Step 1 of 9: ATP phosphoribosyltransferase regulatory subunit, gene hisZ (RC1_1719), UniProt B6INM0
  Location: Cytoplasm
  Function: Required for the first step of histidine biosynthesis. May allow the feedback regulation of ATP phosphoribosyltransferase activity by histidine.
  Evidence for the pathway: by sequence model
Step 3 of 9: Phosphoribosyl-AMP cyclohydrolase, gene hisI (RC1_1146), UniProt B6IMI3, EC 3.5.4.19
  1-(5-phospho-beta-D-ribosyl)-5'-AMP + H2O = 1-(5-phospho-beta-D-ribosyl)-5-[(5-phospho-beta-D-ribosylamino)methylideneamino]imidazole-4-carboxamide [RHEA:20049]
  Cofactors: Mg(2+), Zn(2+)
  Location: Cytoplasm
  Evidence for the pathway: by sequence model
Step 4 of 9: 1-(5-phosphoribosyl)-5-[(5-phosphoribosylamino)methylideneamino] imidazole-4-carboxamide isomerase, gene hisA (RC1_3298), UniProt B6IWI6, EC 5.3.1.16
  1-(5-phospho-beta-D-ribosyl)-5-[(5-phospho-beta-D-ribosylamino)methylideneamino]imidazole-4-carboxamide = 5-[(5-phospho-1-deoxy-D-ribulos-1-ylimino)methylamino]-1-(5-phospho-beta-D-ribosyl)imidazole-4-carboxamide [RHEA:15469]
  Location: Cytoplasm
  Evidence for the pathway: by sequence model
Step 5 of 9: Imidazole glycerol phosphate synthase subunit HisF, gene hisF (RC1_3299), UniProt B6IWI7, EC 4.3.2.10
  5-[(5-phospho-1-deoxy-D-ribulos-1-ylimino)methylamino]-1-(5-phospho-beta-D-ribosyl)imidazole-4-carboxamide + L-glutamine = D-erythro-1-(imidazol-4-yl)glycerol 3-phosphate + 5-amino-1-(5-phospho-beta-D-ribosyl)imidazole-4-carboxamide + L-glutamate + H(+) [RHEA:24793]
  Location: Cytoplasm
  Function: IGPS catalyzes the conversion of PRFAR and glutamine to IGP, AICAR and glutamate. The HisF subunit catalyzes the cyclization activity that produces IGP and AICAR from PRFAR using the ammonia provided by the HisH subunit.
  Evidence for the pathway: by sequence model
Step 7 of 9: Histidinol-phosphate aminotransferase, gene hisC (RC1_4085), UniProt B6IYQ0, EC 2.6.1.9
  L-histidinol phosphate + 2-oxoglutarate = 3-(imidazol-4-yl)-2-oxopropyl phosphate + L-glutamate [RHEA:23744]
  Cofactors: pyridoxal 5'-phosphate
  Evidence for the pathway: by sequence model
